perfluorohexanoic acid
Gallus gallus, Comparative Toxicogenomics Database, MeSH C479228

Perfluorohexanoic acid results in increased expression of mRNA:
- DIO2, DIO3, MBP (PMID 21212296)
- CYP1A1, CYP1A5 (PMID 19617454)
